KDM4B (lysine demethylase 4B)
Homo sapiens, OmniPath curated transcription factor targets

Targets, with the resources that list them (5):
- AR (androgen receptor): TRRUST; PMID 23435229
- CCNA1 (cyclin A1): TRRUST; PMID 20682797
- CCND1 (cyclin D1): TRRUST; PMID 20682797
- ESR1 (estrogen receptor 1): TRRUST; PMID 23723241
- WEE1 (WEE1 G2 checkpoint kinase): TRRUST; PMID 20682797
